Pathway: 3-chlorocatechol degradation
Organism: Cupriavidus necator (Alcaligenes eutrophus) (Ralstonia eutropha)

Class: Aromatic compound metabolism

Member: Chloromuconate cycloisomerase CbnB, gene cbnB, UniProt P83763, EC 5.5.1.7
  2-[(2R)-2-chloro-2,5-dihydro-5-oxofuryl]acetate = 3-chloro-cis,cis-muconate + H(+) [RHEA:11032]
  Cofactors: Mn(2+)
